Text mining of the figure suggests these Homo sapiens genes: BAX, BAD, GSK3B

Caption: Schematic diagram. Schematic diagram of the apoptotic pathway induced by CGE in skin cancer cells.
Paper: Molecular mechanism of apoptosis induction in skin cancer cells by the centipedegrass extract. Srilatha Badaboina, et al. BMC Complement Altern Med. 2013;13:350-350. PMC3880216, Figure 5
Pathway figure: Schematic diagram
